Ligand: GP1BA
Organism: Homo sapiens
Protein name: Platelet glycoprotein Ib alpha chain

Receptors in cell-cell communication lists:
1. ITGAM+ITGB2: listed by CellChatDB (via LIANA), CellChatDB v2, CellPhoneDB (via LIANA), Cellinker (via LIANA), LIANA consensus; GP1BA signalling; cell-cell contact
2. ITGAM (Integrin alpha-M): listed by ConnectomeDB2025, NicheNet v2; PMID 14530377
3. ITGB2 (Integrin beta-2): listed by ConnectomeDB2025, NicheNet v2; PMID 14530377
4. ITGB2+ITGAM: listed by CellPhoneDB v5, ICELLNET v2; ligand-receptor; Cell adhesion; PMID 14530377, 35922511
5. SELP (P-selectin): listed by Cellinker (via LIANA), NicheNet v2